gallate biosynthesis

Organisms with evidence: Rhus typhina
Source: PlantCyc 17.0

Identifier: PWY-5769
Pathway class: Phenylpropanoid Derivative Biosynthesis
Expected taxonomic range: Fungi; Viridiplantae
References: PMID 9325260

Summary:
Gallic acid (3,4,5-trihydroxybenzoic acid) serves as a fundamental precursor for two subclasses of hydrolysable tannins namely gallotannins and ellagitannins. In general gallic acid occur as esters in plants. It is widely distributed in the plant kingdom. Apart from plants some fungi also accumulate substantial quantity of gallic acid. Although a great deal of studies on the biosynthesis of tannins has been reported our understanding on the biosynthesis of gallic acid is still incomplete. Based on the radiolabelling studies, it has been proposed that gallic acid could be formed from phenylalanine via caffeic acid, 3,4,5-trihydroxycinnamic acid, or protocatechuic acid. Alternatively it is also proposed that gallic acid is formed from an early shikimate intermediate[PMID 9325260].

Steps:
1. phosphoenolpyruvate => D-erythrose 4-phosphate (RXN-9027)
   no enzyme is linked to this step in the database
2. D-erythrose 4-phosphate => 3-dehydroshikimate (RXN-9029)
   no enzyme is linked to this step in the database
3. 3-dehydroshikimate => protocatechuate + H2O (EC 4.2.1.118; DHSHIKIMATE-DEHYDRO-RXN)
   no enzyme is linked to this step in the database
4. caffeate => 3,4,6-trihydroxy-cis-cinnamate (RXN-9044)
   no enzyme is linked to this step in the database
5. 3,4,6-trihydroxy-cis-cinnamate => protocatechuate (RXN-9043)
   no enzyme is linked to this step in the database
6. protocatechuate => gallate (RXN-9033)
   no enzyme is linked to this step in the database
   follows step 3
7. 3-dehydroshikimate => gallate (RXN-9040)
   no enzyme is linked to this step in the database
   follows step 2
8. 3,4,6-trihydroxy-cis-cinnamate => gallate (RXN-9039)
   no enzyme is linked to this step in the database
   follows step 4
